Relations of Homo sapiens ALG8 in Comparative Toxicogenomics Database, through Pathway Commons

ALG8 is affected by (-)-epigallocatechin 3-gallate [PMID 22079256]; 2-methylcholine [PMID 21179406]; Enterolactone [PMID 19167446]; N(alpha)-methyl-L-tryptophan [PMID 31054353]; all-trans-retinoic acid [PMID 33167477]; cobalt dichloride [PMID 19376846]; copper(II) sulfate [PMID 19549813]; coumestrol [PMID 19167446]; cyclosporin A [PMID 20106945, 25562108]; dicrotophos [PMID 28302478]; doxorubicin [PMID 29803840]; ivermectin [PMID 32959892]; lead(0) [PMID 19921347]; ozone [PMID 35430440]; paracetamol [PMID 26690555, 29067470]; phenobarbital [PMID 19159669, 23091169]; picoxystrobin [PMID 33512557]; potassium chromate [PMID 22079256]; pyrimidifen [PMID 33512557]; rotenone [PMID 33512557]; testosterone [PMID 33359661]; urethane [PMID 28818685]; valproic acid [PMID 17292431, 25979313].